MNXR157164: Exchange of TrpAlaPro

Reaction: Tryptophanyl-Alanyl-Proline [side 1] = Tryptophanyl-Alanyl-Proline [side 2]
Mass and charge balanced. Transport between compartments.
Compounds:
- Tryptophanyl-Alanyl-Proline (MNXM744925; biggM:trpalapro), C19H24N4O4, charge 0, SMILES C[C@H](NC(=O)[C@@H](N)CC1=CNC2=C1C=CC=C2)C(=O)N1CCC[C@H]1C(=O)O

The same reaction in each source database:
- BiGG EX_trpalapro_e (Exchange of TrpAlaPro): Tryptophanyl-Alanyl-Proline [model boundary] = Tryptophanyl-Alanyl-Proline [extracellular]
